Il1rap (MGI:MGI:104975)
Organism: Mus musculus
Type: Gene Ontology causal activity model

Annotated activities:
- Il1rap has interleukin-1 receptor activity [direct assay: PMID 11880380]
- Il1rap acts causally upstream of or within interleukin-2 production [direct assay: PMID 11880380]
- Il1rap acts causally upstream of or within cytokine-mediated signaling pathway [direct assay: PMID 11880380]
- Il1rap has protein tyrosine kinase binding; input Ptprd [physical interaction: PMID 22357843]